A biochemical reaction

## Equation
5-Fluorodeoxyuridine + ATP <=> 5-Fluorodeoxyuridine monophosphate + ADP

## Compounds
  ATP (C00002, C10H16N5O13P3)
  ADP (C00008, C10H15N5O10P2)
  5-Fluorodeoxyuridine monophosphate (C04242, C9H12FN2O8P)
  5-Fluorodeoxyuridine (C11736, C9H11FN2O5)

## Substrate-product pairs
  ATP / ADP (RC00002)
  5-Fluorodeoxyuridine monophosphate / 5-Fluorodeoxyuridine (RC00017)

## Pathways
  Drug metabolism - other enzymes (map00983)

This reaction is ATP:5-fluorodeoxyuridine 5'-phosphotransferase.
KEGG reaction R08233

## Enzymes
  thymidine kinase (EC 2.7.1.21)

## Orthologs
  thymidine kinase (tdk, TK, K00857): human TK1, TK2; Arabidopsis TK1a, TK1b; E. coli tdk
